DUSP10: innate immunity interactions
Curated in InnateDB. Organism: Homo sapiens.

DUSP10 interacts with MAPK14 (physical association). anti tag coimmunoprecipitation, PMID 11157753; affinity chromatography technology, PMID 11157753; affinity chromatography technology, PMID 11359773
MAPK10 physically interacts with DUSP10 (physical interaction). anti tag coimmunoprecipitation, fibroblast, embryonic fibroblast cell line, PMID 11359773
MAPK11 physically interacts with DUSP10 (physical interaction). anti tag coimmunoprecipitation, fibroblast, embryonic fibroblast cell line, PMID 11359773
MAPK14 physically interacts with DUSP10 (physical interaction). anti tag coimmunoprecipitation, fibroblast, embryonic fibroblast cell line, PMID 11359773; two hybrid, PMID 20936779; enzymatic study, PMID 10391943; two hybrid, PMID 10391943; pull down, PMID 11359773
MAPK8 interacts with DUSP10 (physical association). anti tag coimmunoprecipitation, kidney cell line, PMID 16166642; gst pull down, PMID 16166642; enzymatic study, PMID 10391943; two hybrid, PMID 10391943; pull down, PMID 16166642
MAPK9 physically interacts with DUSP10 (physical interaction). anti tag coimmunoprecipitation, fibroblast, embryonic fibroblast cell line, PMID 11359773
PRDM1 interacts with DUSP10 (physical association; DUSP10 dna). chromatin immunoprecipitation assay, B cell, plasmacytoma cell line, PMID 20421211